CD36, CD36 molecule (thrombospondin receptor) (Macaca mulatta)

Lipid-related gene in the LIPID MAPS Proteome Database (LMP013905). Gene ID 574296. UniProt Q6J512.

Alternate names: platelet glycoprotein 4;
Map Location: chromosome:3
KEGG pathways: Adipocytokine signaling pathway; AMPK signaling pathway; ECM-receptor interaction; Fat digestion and absorption; Hematopoietic cell lineage; Malaria; Phagosome; PPAR signaling pathway
GO process: cell adhesion (IEA)
GO component: integral component of membrane (IEA)
Domains: Adhesion molecule CD36; CD36 antigen